Protein: Pfn2 (profilin 2)
Species: Rattus norvegicus
Database: PhosphoSitePlus regulatory sites
Protein type: Actin-binding; Motility/polarity/chemotaxis
UniProt: Q9EPC6

Modified sites with a known effect (1):
- S138 phosphorylation: MAKYLRDsGF_____ | domain Profilin | process: cytoskeletal reorganization | note: S138A mutant enhances, and S138D mutant inhibits, neurite extension in PC12 cells | PMID 21920940
